# laminin
Organism: Homo sapiens
Source: HGNC, functional category of intercellular communication
Parent category: ecm

Members (12):
LAMA1, LAMA2, LAMA3, LAMA4, LAMA5, LAMB1, LAMB2, LAMB3, LAMB4, LAMC1, LAMC2, LAMC3